enolpyruvoyl-2-diphospho-5'-guanosine (cpd38447) in ModelSEED biochemistry

formula C13H14N5O13P2, charge -3; SMILES C=C(OP(=O)([O-])OP(=O)([O-])OC[C@H]1O[C@@H](n2cnc3c(=O)[nH]c(N)nc32)[C@H](O)[C@@H]1O)C(=O)[O-]; InChIKey HEEGRWSFVXWVAQ-IOSLPCCCSA-K

Synonyms: guanosine(5')-diphospho-enolpyruvate

MetaCyc CPD-22326; ChEBI 143701

Formed in:
- GTP + Phosphoenolpyruvate + H+ <=> PPi + enolpyruvoyl-2-diphospho-5'-guanosine (rxn49962)
Consumed in:
- 7,8-didemethyl-8-hydroxy-5-deazariboflavin + enolpyruvoyl-2-diphospho-5'-guanosine <=> H+ + GMP + dehydro coenzyme F420-0 (rxn49797)